Possible Homo sapiens genes, matched automatically to the figure's text: AQP3, GSK3B, CTNNB1, CD44

Caption: . The suggested pathway for AQP3 in inducing the stem-like properties of GC cells.
Paper: Aquaporin 3 promotes the stem-like properties of gastric cancer cells via Wnt/GSK-3β/β-catenin pathway. Yangchun Zhou, et al. Oncotarget. 2016 Mar 29;7(13):16529-16541. PMC4941333, Figure 9
Pathway figure: Aquaporin 3 promotes the stem-like properties of gastric cancer cells via Wnt/GSK-3B/Beta-catenin pathway
